MNXR123790: reaction in the MetaNetX namespace

Reaction: (5S)-hydroperoxy-(18R)-hydroxy-(6E,8Z,11Z,14Z,16E)-eicosapentaenoate + a reduced two electron carrier = resolvin E2 + Acceptor + H2O
Not balanced or not checked.
Compounds:
- (5S)-hydroperoxy-(18R)-hydroxy-(6E,8Z,11Z,14Z,16E)-eicosapentaenoate (MNXM162725; chebi:132218), C20H29O5, charge -1, SMILES CC[C@@H](O)/C=C/C=C\C/C=C\C/C=C\C=C\[C@H](CCCC(=O)[O-])OO
- a reduced two electron carrier (MNXM36; metacycM:Donor-H2), H4*, charge 0, SMILES [H][*]([H])([H])[H]
- resolvin E2 (MNXM80717; chebi:133368), C20H29O4, charge -1, SMILES CC[C@@H](O)/C=C/C=C\C/C=C\C/C=C\C=C\[C@@H](O)CCCC(=O)[O-]
- Acceptor (MNXM8975; keggC:C00028)
- H2O (WATER; mnx:WATER), H2O, charge 0, SMILES [H]O[H]

The same reaction in each source database:
- MetaCyc RXN66-547: (5S,18R)-18-hydroxy-5-hydroperoxyicosapentaenoate + a reduced two electron carrier => resolvin E2 + H2O + an oxidized electron carrier
- ModelSEED rxn43191: 5S-Hydroperoxy-18R-HEPE + Donor-H2 = H2O + Resolvin E2 + Acceptor
